AR (androgen receptor) (part 2 of 9)
Homo sapiens, OmniPath curated transcription factor targets

Targets, with the resources that list them, continued:
- C11orf24: HTRIdb; PMID 20610535
- C11orf52 (chromosome 11 open reading frame 52): HTRIdb; PMID 20610535
- C11orf71: HTRIdb; PMID 20610535
- C11orf86 (chromosome 11 open reading frame 86): HTRIdb; PMID 20610535
- C11orf96: HTRIdb; PMID 20610535
- C14orf132: HTRIdb; PMID 20610535
- C14orf93: HTRIdb; PMID 20610535
- C16orf46: HTRIdb; PMID 20610535
- C16orf96: HTRIdb; PMID 20610535
- C17orf58: HTRIdb; PMID 20610535
- C17orf67: HTRIdb; PMID 20610535
- C18orf54: HTRIdb; PMID 20610535
- C18orf63: HTRIdb; PMID 20610535
- C19orf33: HTRIdb; PMID 20610535
- C19orf47: HTRIdb; PMID 20610535
- C1orf105: HTRIdb; PMID 20610535
- C1orf116: CollecTRI, DoRothEA, ExTRI, HTRI, HTRIdb, NTNU.Curated; PMID 15525603, 20610535
- C1orf122: HTRIdb; PMID 20610535
- C1orf141: HTRIdb; PMID 20610535
- C1orf174: HTRIdb; PMID 20610535
- C1orf198: HTRIdb; PMID 20610535
- C1orf21: DoRothEA, DoRothEA-reviews, HTRIdb, ReMap; PMID 17721441, 20610535
- C1orf210: HTRIdb; PMID 20610535
- C1orf220: HTRIdb; PMID 20610535
- C1orf226: HTRIdb; PMID 20610535
- C1orf56 (chromosome 1 open reading frame 56): HTRIdb; PMID 20610535
- C1orf87: HTRIdb; PMID 20610535
- C1QL3: HTRIdb; PMID 20610535
- C1QTNF4: HTRIdb; PMID 20610535
- C1QTNF7: HTRIdb; PMID 20610535
- C1R: HTRIdb; PMID 20610535
- C1S: HTRIdb; PMID 20610535
- C20orf96: HTRIdb; PMID 20610535
- C21orf91: HTRIdb; PMID 20610535
- C22orf39: HTRIdb; PMID 20610535
- C2CD2: HTRIdb; PMID 20610535
- C2CD3: HTRIdb; PMID 20610535
- C2CD5: HTRIdb; PMID 20610535
- C2orf68: HTRIdb; PMID 20610535
- C3orf38: HTRIdb; PMID 20610535
- C3orf49: HTRIdb; PMID 20610535
- C3orf52: HTRIdb; PMID 20610535
- C4BPA: HTRIdb; PMID 20610535
- C4orf46: HTRIdb; PMID 20610535
- C4orf51: HTRIdb; PMID 20610535
- C5orf63 (chromosome 5 open reading frame 63): HTRIdb; PMID 20610535
- C6orf141: HTRIdb; PMID 20610535
- C6orf47: HTRIdb; PMID 20610535
- C6orf62 (chromosome 6 open reading frame 62): HTRIdb; PMID 20610535
- C6orf89 (chromosome 6 open reading frame 89): HTRIdb; PMID 20610535
- C7orf33: HTRIdb; PMID 20610535
- C8orf34: HTRIdb; PMID 20610535
- C8orf44: HTRIdb; PMID 20610535
- C9orf57: HTRIdb; PMID 20610535
- C9orf85: HTRIdb; PMID 20610535
- CA10: HTRIdb; PMID 20610535
- CA12: HTRIdb; PMID 20610535
- CA5A: HTRIdb; PMID 20610535
- CA5B: HTRIdb; PMID 20610535
- CA9: HTRIdb; PMID 20610535
- CAB39: HTRIdb; PMID 20610535
- CAB39L: HTRIdb; PMID 20610535
- CABCOCO1 (ciliary associated calcium binding coiled-coil 1): HTRIdb; PMID 20610535
- CABIN1: HTRIdb; PMID 20610535
- CABLES1: HTRIdb; PMID 20610535
- CACHD1: DoRothEA, HTRIdb, ReMap; PMID 20610535
- CACNA1A (calcium voltage-gated channel subunit alpha1 A): HTRIdb; PMID 20610535
- CACNA1C: HTRIdb; PMID 20610535
- CACNA1D: HTRIdb; PMID 20610535
- CACNA2D3 (calcium voltage-gated channel auxiliary subunit alpha2delta 3): DoRothEA, HTRIdb, ReMap; PMID 20610535
- CACNG6: HTRIdb; PMID 20610535
- CAD: HTRIdb; PMID 20610535
- CADM1: DoRothEA, HTRIdb, ReMap; PMID 20610535
- CADPS: HTRIdb; PMID 20610535
- CALCOCO2: HTRIdb; PMID 20610535
- CALCRL: HTRIdb; PMID 20610535
- CALD1: DoRothEA, HTRIdb, ReMap; PMID 20610535
- CALHM4: HTRIdb; PMID 20610535
- CALHM5: HTRIdb; PMID 20610535
- CALM1: CollecTRI, ExTRI, HTRIdb; PMID 16619263, 20610535
- CALM2: HTRIdb; PMID 20610535
- CALR: CollecTRI, HTRIdb, TFactS; PMID 11817565, 20610535
- CALU: HTRIdb; PMID 20610535
- CAMK1D: HTRIdb; PMID 20610535
- CAMK1G: HTRIdb; PMID 20610535
- CAMK2B: HTRIdb; PMID 20610535
- CAMK2D: HTRIdb; PMID 20610535
- CAMK2N1 (calcium/calmodulin dependent protein kinase II inhibitor 1): HTRIdb; PMID 20610535
- CAMKMT: HTRIdb; PMID 20610535
- CAMLG: HTRIdb; PMID 20610535
- CAMSAP1: HTRIdb; PMID 20610535
- CAMSAP2: HTRIdb; PMID 20610535
- CAMTA1 (calmodulin binding transcription activator 1): HTRIdb; PMID 20610535
- CAP1 (cyclase associated actin cytoskeleton regulatory protein 1): HTRIdb; PMID 20610535
- CAP2: HTRIdb; PMID 20610535
- CAPG: HTRIdb; PMID 20610535
- CAPN2: DoRothEA, HTRIdb, JASPAR, ReMap; PMID 20610535
- CAPN3: HTRIdb; PMID 20610535
- CAPN9: HTRIdb; PMID 20610535
- CAPSL: HTRIdb; PMID 20610535
- CAPZA1: HTRIdb; PMID 20610535
- CAPZB: HTRIdb; PMID 20610535
- CARD10: HTRIdb; PMID 20610535
- CARD11: HTRIdb; PMID 20610535
- CARF: HTRIdb; PMID 20610535
- CARMIL1: DoRothEA, HTRIdb, ReMap; PMID 20610535
- CARS2: HTRIdb; PMID 20610535
- CASK: HTRIdb; PMID 20610535
- CASP2: CollecTRI, DoRothEA, ExTRI, HTRI, HTRIdb; PMID 16007156
- CASP3: CollecTRI, DoRothEA, ExTRI, HTRIdb, RegNetwork, TRED; PMID 22038727, 23554843, 20610535
- CASP8AP2: HTRIdb; PMID 20610535
- CASQ1: HTRIdb; PMID 20610535
- CASS4: HTRIdb; PMID 20610535
- CAST: DoRothEA, HTRIdb, ReMap; PMID 20610535
- CATSPERG: HTRIdb; PMID 20610535
- CATSPERT: HTRIdb; PMID 20610535
- CAV1: CollecTRI, ExTRI, HTRIdb; PMID 24218937, 20610535
- CAV2: HTRIdb; PMID 20610535
- CAV3: HTRIdb; PMID 20610535
- CAVIN2: HTRIdb; PMID 20610535
- CAVIN4: HTRIdb; PMID 20610535
- CBARP: HTRIdb; PMID 20610535
- CBFA2T2: DoRothEA, HTRIdb, ReMap; PMID 20610535
- CBFB: HTRIdb; PMID 20610535
- CBLB: DoRothEA, HTRIdb, ReMap; PMID 20610535
- CBR4: HTRIdb; PMID 20610535
- CBX5: HTRIdb; PMID 20610535
- CBY1: HTRIdb; PMID 20610535
- CC2D2A: HTRIdb; PMID 20610535
- CCBE1: HTRIdb; PMID 20610535
- CCDC102B: HTRIdb; PMID 20610535
- CCDC110: HTRIdb; PMID 20610535
- CCDC117: HTRIdb; PMID 20610535
- CCDC12 (coiled-coil domain containing 12): HTRIdb; PMID 20610535
- CCDC121: HTRIdb; PMID 20610535
- CCDC13 (coiled-coil domain containing 13): HTRIdb; PMID 20610535
- CCDC136: HTRIdb; PMID 20610535
- CCDC141: HTRIdb; PMID 20610535
- CCDC146: HTRIdb; PMID 20610535
- CCDC148 (coiled-coil domain containing 148): HTRIdb; PMID 20610535
- CCDC149: HTRIdb; PMID 20610535
- CCDC158: HTRIdb; PMID 20610535
- CCDC159: HTRIdb; PMID 20610535
- CCDC167: HTRIdb; PMID 20610535
- CCDC171: HTRIdb; PMID 20610535
- CCDC175: HTRIdb; PMID 20610535
- CCDC178: HTRIdb; PMID 20610535
- CCDC186: HTRIdb; PMID 20610535
- CCDC190: HTRIdb; PMID 20610535
- CCDC3: HTRIdb; PMID 20610535
- CCDC40: HTRIdb; PMID 20610535
- CCDC50: HTRIdb; PMID 20610535
- CCDC51: HTRIdb; PMID 20610535
- CCDC54: HTRIdb; PMID 20610535
- CCDC6 (coiled-coil domain containing 6): HTRIdb; PMID 20610535
- CCDC68 (coiled-coil domain containing 68): HTRIdb; PMID 20610535
- CCDC71L: HTRIdb; PMID 20610535
- CCDC8: HTRIdb; PMID 20610535
- CCDC80: HTRIdb; PMID 20610535
- CCDC85A: HTRIdb; PMID 20610535
- CCDC85B: HTRIdb; PMID 20610535
- CCDC86: HTRIdb; PMID 20610535
- CCDC88A: HTRIdb; PMID 20610535
- CCDC88C: DoRothEA, HTRIdb, ReMap; PMID 20610535
- CCDC9 (coiled-coil domain containing 9): HTRIdb; PMID 20610535
- CCDC91 (coiled-coil domain containing 91): DoRothEA, HTRIdb, ReMap; PMID 20610535
- CCDC92: HTRIdb; PMID 20610535
- CCDC93: HTRIdb; PMID 20610535
- CCDC97: HTRIdb; PMID 20610535
- CCDC9B: HTRIdb; PMID 20610535
- CCIN: HTRIdb; PMID 20610535
- CCK: HTRIdb; PMID 20610535
- CCL20: HTRIdb; PMID 20610535
- CCN1: HTRIdb; PMID 20610535
- CCN2: CollecTRI, GEREDB, HTRIdb; PMID 20337887, 20610535
- CCN3 (cellular communication network factor 3): CollecTRI, DoRothEA, ExTRI, TRRUST; PMID 23318417
- CCN4: HTRIdb; PMID 20610535
- CCN5: HTRIdb; PMID 20610535
- CCN6: HTRIdb; PMID 20610535
- CCNA2: HTRIdb; PMID 20610535
- CCNG2 (cyclin G2): CollecTRI, DoRothEA, DoRothEA-A, DoRothEA-reviews, HTRIdb; PMID 17721441, 20610535
- CCNH: HTRIdb; PMID 20610535
- CCNI: HTRIdb; PMID 20610535
- CCNY (cyclin Y): HTRIdb; PMID 20610535
- CCNYL1 (cyclin Y like 1): HTRIdb; PMID 20610535
- CCR7: HTRIdb; PMID 20610535
- CCRL2: HTRIdb; PMID 20610535
- CCSER1: DoRothEA, HTRIdb, ReMap; PMID 20610535
- CCSER2: HTRIdb; PMID 20610535
- CCZ1: HTRIdb; PMID 20610535
- CD101: HTRIdb; PMID 20610535
- CD109: HTRIdb; PMID 20610535
- CD163: HTRIdb; PMID 20610535
- CD200R1L: HTRIdb; PMID 20610535
- CD226: HTRIdb; PMID 20610535
- CD274: HTRIdb; PMID 20610535
- CD28: HTRIdb; PMID 20610535
- CD2AP: HTRIdb; PMID 20610535
- CD302: HTRIdb; PMID 20610535
- CD34: HTRIdb; PMID 20610535
- CD44 (CD44 molecule (IN blood group)): HTRIdb; PMID 20610535
- CD58: HTRIdb; PMID 20610535
- CD59 (CD59 molecule (CD59 blood group)): HTRIdb; PMID 20610535
- CD63: HTRIdb; PMID 20610535
- CD82: CollecTRI, ExTRI, HTRIdb; PMID 11884637, 20610535
- CD8B: HTRIdb; PMID 20610535
- CD93: HTRIdb; PMID 20610535
- CD96: HTRIdb; PMID 20610535
- CD99: HTRIdb; PMID 20610535
- CD99L2: HTRIdb; PMID 20610535
- CDA: HTRIdb; PMID 20610535
- CDC123: HTRIdb; PMID 20610535
- CDC14A: HTRIdb; PMID 20610535
- CDC14B: HTRIdb; PMID 20610535
- CDC16: HTRIdb; PMID 20610535
- CDC20: HTRIdb; PMID 20610535
- CDC25B: HTRIdb; PMID 20610535
- CDC27: HTRIdb; PMID 20610535
- CDC37L1 (cell division cycle 37 like 1, HSP90 cochaperone): HTRIdb; PMID 20610535
- CDC42: HTRIdb; PMID 20610535
- CDC42BPA: HTRIdb; PMID 20610535
- CDC42EP3: HTRIdb; PMID 20610535
- CDC42EP4: HTRIdb; PMID 20610535
- CDC42EP5: HTRIdb; PMID 20610535
- CDC42SE1: HTRIdb; PMID 20610535
- CDC45: HTRIdb; PMID 20610535
- CDC50A: HTRIdb; PMID 20610535
- CDC5L: HTRIdb; PMID 20610535
- CDC6: CollecTRI, DoRothEA, DoRothEA-A, ExTRI, HTRIdb, TFactS, TRRUST; PMID 18541154, 19520769, 20610535, 24583551
- CDC7: HTRIdb; PMID 20610535
- CDC73: HTRIdb; PMID 20610535
- CDCA2: HTRIdb; PMID 20610535
- CDCA4: HTRIdb; PMID 20610535
- CDCP1 (CUB domain containing protein 1): HTRIdb; PMID 20610535
- CDH1: CollecTRI, DoRothEA, HTRIdb, TRRUST; PMID 18794357, 20610535
- CDH11: CollecTRI, DoRothEA, ExTRI, GEREDB, HTRIdb, NTNU.Curated, TRRUST; PMID 20191612, 20610535
- CDH13: DoRothEA, HTRIdb, RegNetwork, TRED; PMID 20610535
- CDH16 (cadherin 16): HTRIdb; PMID 20610535
- CDH2 (cadherin 2): CollecTRI, DoRothEA, DoRothEA-A, GEREDB, HTRIdb, TFactS, TRRUST; PMID 17297473, 18535113, 20610535
- CDH20: HTRIdb; PMID 20610535
- CDH23: HTRIdb; PMID 20610535
- CDH26: HTRIdb; PMID 20610535
- CDH3: HTRIdb; PMID 20610535
- CDH4: DoRothEA, HTRIdb, PAZAR; PMID 20610535
- CDH8: HTRIdb; PMID 20610535
- CDHR5: HTRIdb; PMID 20610535
- CDIN1: HTRIdb; PMID 20610535
- CDK13: HTRIdb; PMID 20610535
- CDK14: DoRothEA, HTRIdb, ReMap; PMID 20610535
- CDK15: HTRIdb; PMID 20610535
- CDK19: HTRIdb; PMID 20610535
- CDK20: CollecTRI, DoRothEA, ExTRI, TRRUST; PMID 21747169
- CDK2AP1: CollecTRI, ExTRI, HTRIdb; PMID 19585490, 20610535
- CDK5: CollecTRI, ExTRI, HTRIdb; PMID 23941877, 20610535
- CDK5R2: HTRIdb; PMID 20610535
- CDK5RAP1: HTRIdb; PMID 20610535
- CDK5RAP2: DoRothEA, HTRIdb, ReMap; PMID 20610535
- CDK6: CollecTRI, DoRothEA, HTRIdb, TRRUST; PMID 15790678, 20610535
- CDKAL1: HTRIdb; PMID 20610535
- CDKL1: HTRIdb; PMID 20610535
- CDKL5 (cyclin dependent kinase like 5): CollecTRI, DoRothEA, DoRothEA-A, DoRothEA-reviews, HTRIdb; PMID 17721441, 20610535
- CDKN1A: CollecTRI, DoRothEA, DoRothEA-A, ExTRI, GEREDB, HTRI, HTRIdb, NTNU.Curated, RegNetwork, SIGNOR, TRED, TRRUST; PMID 10076995, 10606230, 10809237, 11606392, 16281084, 20610535
- CDKN1B: CollecTRI, ExTRI, HTRIdb; PMID 17522055, 18687691, 20610535
- CDKN2AIP: HTRIdb; PMID 20610535
- CDKN2B: HTRIdb; PMID 20610535
- CDKN2C: HTRIdb; PMID 20610535
- CDON (cell adhesion associated, oncogene regulated): HTRIdb; PMID 20610535
- CDPF1: HTRIdb; PMID 20610535
- CDRT4: HTRIdb; PMID 20610535
- CDS2: HTRIdb; PMID 20610535
- CDV3: HTRIdb; PMID 20610535
- CDYL: HTRIdb; PMID 20610535
- CDYL2: HTRIdb; PMID 20610535
- CEBPA (CCAAT enhancer binding protein alpha): HTRIdb; PMID 20610535
- CEBPD: CollecTRI, ExTRI, HTRIdb; PMID 24810056, 20610535
- CEBPG: HTRIdb; PMID 20610535
- CEL: HTRIdb; PMID 20610535
- CELA2A: HTRIdb; PMID 20610535
- CELA3A: HTRIdb; PMID 20610535
- CELF1: HTRIdb; PMID 20610535
- CELF2 (CUGBP Elav-like family member 2): HTRIdb; PMID 20610535
- CEMIP: HTRIdb; PMID 20610535
- CEMIP2 (cell migration inducing hyaluronidase 2): DoRothEA, HTRIdb, ReMap; PMID 20610535
- CENPC: HTRIdb; PMID 20610535
- CENPE: HTRIdb; PMID 20610535
- CENPF: HTRIdb; PMID 20610535
- CENPP: HTRIdb; PMID 20610535
- CEP112: DoRothEA, HTRIdb, ReMap; PMID 20610535
- CEP120: HTRIdb; PMID 20610535
- CEP128: DoRothEA, HTRIdb, ReMap; PMID 20610535
- CEP152: HTRIdb; PMID 20610535
- CEP162: HTRIdb; PMID 20610535
- CEP170: HTRIdb; PMID 20610535
- CEP250 (centrosomal protein 250): HTRIdb; PMID 20610535
- CEP350: HTRIdb; PMID 20610535
- CEP41: HTRIdb; PMID 20610535
- CEP57L1: HTRIdb; PMID 20610535
- CEP63: HTRIdb; PMID 20610535
- CEP68: HTRIdb; PMID 20610535
- CEP70: HTRIdb; PMID 20610535
- CEP78: HTRIdb; PMID 20610535
- CEP83: HTRIdb; PMID 20610535
- CEP85: HTRIdb; PMID 20610535
- CEP97: HTRIdb; PMID 20610535
- CERS6: HTRIdb; PMID 20610535
- CES2: HTRIdb; PMID 20610535
- CES4A: HTRIdb; PMID 20610535
- CFAP141: HTRIdb; PMID 20610535
- CFAP20DC (CFAP20 domain containing): HTRIdb; PMID 20610535
- CFAP251: HTRIdb; PMID 20610535
- CFAP299: HTRIdb; PMID 20610535
- CFAP45: HTRIdb; PMID 20610535
- CFAP57 (cilia and flagella associated protein 57): HTRIdb; PMID 20610535
- CFAP58: HTRIdb; PMID 20610535
- CFAP61: HTRIdb; PMID 20610535
- CFAP91: HTRIdb; PMID 20610535
- CFAP95: HTRIdb; PMID 20610535
- CFAP97: HTRIdb; PMID 20610535
- CFAP97D1: HTRIdb; PMID 20610535
- CFDP1: HTRIdb; PMID 20610535
- CFH: HTRIdb; PMID 20610535
- CFL1: HTRIdb; PMID 20610535
- CFL2: HTRIdb; PMID 20610535
- CFLAR: CollecTRI, ExTRI, HTRIdb, TFactS; PMID 15731171, 16720717, 20610535
- CGB1: HTRIdb; PMID 20610535
- CGB2: HTRIdb; PMID 20610535
- CGB3: HTRIdb; PMID 20610535
- CGB7: HTRIdb; PMID 20610535
- CGGBP1: HTRIdb; PMID 20610535
- CGN: HTRIdb; PMID 20610535
- CGNL1: HTRIdb; PMID 20610535
- CHAMP1 (chromosome alignment maintaining phosphoprotein 1): HTRIdb; PMID 20610535
- CHCHD2P9: HTRIdb; PMID 20610535
- CHCHD3 (coiled-coil-helix-coiled-coil-helix domain containing 3): HTRIdb; PMID 20610535
- CHCHD6: HTRIdb; PMID 20610535
- CHD2: HTRIdb; PMID 20610535
- CHD3 (chromodomain helicase DNA binding protein 3): HTRIdb; PMID 20610535
- CHD5: HTRIdb; PMID 20610535
- CHD6: HTRIdb; PMID 20610535
- CHD7: HTRIdb; PMID 20610535
- CHD9: HTRIdb; PMID 20610535
- CHEK2: HTRIdb; PMID 20610535
- CHI3L1: HTRIdb; PMID 20610535
- CHI3L2: HTRIdb; PMID 20610535
- CHIC2: HTRIdb; PMID 20610535
- CHIT1: HTRIdb; PMID 20610535
- CHL1 (cell adhesion molecule L1 like): HTRIdb; PMID 20610535
- CHML: HTRIdb; PMID 20610535
- CHMP1B: HTRIdb; PMID 20610535
- CHMP5: HTRIdb; PMID 20610535
- CHMP6: HTRIdb; PMID 20610535
- CHN1: HTRIdb; PMID 20610535
- CHN2: DoRothEA, HTRIdb, ReMap; PMID 20610535
- CHP1: HTRIdb; PMID 20610535
- CHRM5: CollecTRI, ExTRI, HTRIdb; PMID 11884637, 20610535
- CHRNA1: HTRIdb; PMID 20610535
- CHRNA9: HTRIdb; PMID 20610535
- CHRNB1: HTRIdb; PMID 20610535
- CHRNB3: HTRIdb; PMID 20610535
- CHRND: HTRIdb; PMID 20610535
- CHRNG: HTRIdb; PMID 20610535
- CHST11 (carbohydrate sulfotransferase 11): HTRIdb; PMID 20610535
- CHST15: HTRIdb; PMID 20610535
- CHST3: HTRIdb; PMID 20610535
- CHST7: HTRIdb; PMID 20610535
- CHSY1: HTRIdb; PMID 20610535
- CHSY3: HTRIdb; PMID 20610535
- CHTOP: HTRIdb; PMID 20610535
- CIAO2A: HTRIdb; PMID 20610535
- CIAO2B: HTRIdb; PMID 20610535
- CIB3: HTRIdb; PMID 20610535
- CIDEC: HTRIdb; PMID 20610535
- CIITA: HTRIdb; PMID 20610535
- CILK1: HTRIdb; PMID 20610535
- CIMIP2B: HTRIdb; PMID 20610535
- CIMIP6: HTRIdb; PMID 20610535
- CIT: HTRIdb; PMID 20610535
- CITED1: HTRIdb; PMID 20610535
- CITED2: CollecTRI, DoRothEA, DoRothEA-A, DoRothEA-reviews, HTRIdb, RegNetwork, TRED; PMID 17721441, 20610535
- CKS1B: HTRIdb; PMID 20610535
- CKS2: HTRIdb; PMID 20610535
- CLASP1: DoRothEA, HTRIdb, ReMap; PMID 20610535
- CLASP2: HTRIdb; PMID 20610535
- CLBA1: HTRIdb; PMID 20610535
- CLCN3: HTRIdb; PMID 20610535
- CLCN4: HTRIdb; PMID 20610535
- CLDN11: HTRIdb; PMID 20610535
- CLDN15: HTRIdb; PMID 20610535
- CLDN16: HTRIdb; PMID 20610535
- CLDN18: HTRIdb; PMID 20610535
- CLDN2: HTRIdb; PMID 20610535
- CLDN20: HTRIdb; PMID 20610535
- CLDN5: HTRIdb; PMID 20610535
- CLEC16A: HTRIdb; PMID 20610535
- CLEC3B: HTRIdb; PMID 20610535
- CLHC1: HTRIdb; PMID 20610535
- CLIC1: HTRIdb; PMID 20610535
- CLIC3: HTRIdb; PMID 20610535
- CLIC4: HTRIdb; PMID 20610535
- CLIC5: HTRIdb; PMID 20610535
- CLIC6: HTRIdb; PMID 20610535
- CLIP1: HTRIdb; PMID 20610535
- CLIP4: HTRIdb; PMID 20610535
- CLK1: HTRIdb; PMID 20610535
- CLK3 (CDC like kinase 3): CollecTRI, DoRothEA, SIGNOR, TRRUST; PMID 16281084
- CLK4: HTRIdb; PMID 20610535
- CLMN: HTRIdb; PMID 20610535
- CLMP: HTRIdb; PMID 20610535
- CLNK: HTRIdb; PMID 20610535
- CLOCK (clock circadian regulator): HTRIdb; PMID 20610535
- CLRN1: HTRIdb; PMID 20610535
- CLRN3: HTRIdb; PMID 20610535
- CLSTN1: HTRIdb; PMID 20610535
- CLSTN2: HTRIdb; PMID 20610535
- CLTA: HTRIdb; PMID 20610535
- CLTC: HTRIdb; PMID 20610535
- CLTCL1: HTRIdb; PMID 20610535
- CLUL1: HTRIdb; PMID 20610535
- CLVS1: HTRIdb; PMID 20610535
- CLYBL (citramalyl-CoA lyase): HTRIdb; PMID 20610535
- CMIP: HTRIdb; PMID 20610535
- CMKLR1: HTRIdb; PMID 20610535
- CMKLR2: HTRIdb; PMID 20610535
- CMSS1: HTRIdb; PMID 20610535
- CMTM3: HTRIdb; PMID 20610535
- CMTM4 (CKLF like MARVEL transmembrane domain containing 4): HTRIdb; PMID 20610535
- CMTM7: HTRIdb; PMID 20610535
- CMTR1: HTRIdb; PMID 20610535
- CNBP: HTRIdb; PMID 20610535
- CNDP2: HTRIdb; PMID 20610535
- CNGA1: HTRIdb; PMID 20610535
- CNGA3: HTRIdb; PMID 20610535
- CNGB1: HTRIdb; PMID 20610535
- CNIH3: HTRIdb; PMID 20610535
- CNIH4: HTRIdb; PMID 20610535
- CNKSR3: HTRIdb; PMID 20610535
- CNN2: HTRIdb; PMID 20610535
- CNN3: HTRIdb; PMID 20610535
- CNNM1: HTRIdb; PMID 20610535
- CNNM3: HTRIdb; PMID 20610535
- CNNM4: HTRIdb; PMID 20610535
- CNOT12: HTRIdb; PMID 20610535
- CNOT4: HTRIdb; PMID 20610535
- CNOT8: HTRIdb; PMID 20610535
- CNOT9: HTRIdb; PMID 20610535
- CNPY2: HTRIdb; PMID 20610535
- CNPY4: HTRIdb; PMID 20610535
- CNR2: HTRIdb; PMID 20610535
- CNST: HTRIdb; PMID 20610535
- CNTF: HTRIdb; PMID 20610535
- CNTN5: DoRothEA, HTRIdb, ReMap; PMID 20610535
- CNTNAP2: DoRothEA, HTRIdb, ReMap; PMID 20610535
- COA1: HTRIdb; PMID 20610535
- COA4: HTRIdb; PMID 20610535
- COBL: DoRothEA, HTRIdb, ReMap; PMID 20610535
- COBLL1 (cordon-bleu WH2 repeat protein like 1): DoRothEA, HTRIdb, ReMap; PMID 20610535
- COG3: HTRIdb; PMID 20610535
- COG5 (component of oligomeric golgi complex 5): HTRIdb; PMID 20610535
- COG7: HTRIdb; PMID 20610535
- COL10A1: HTRIdb; PMID 20610535
- COL11A1: HTRIdb; PMID 20610535
- COL12A1: HTRIdb; PMID 20610535
- COL13A1: HTRIdb; PMID 20610535
- COL14A1: DoRothEA, HTRIdb, ReMap; PMID 20610535
- COL15A1: HTRIdb; PMID 20610535
- COL16A1 (collagen type XVI alpha 1 chain): HTRIdb; PMID 20610535
- COL18A1 (collagen type XVIII alpha 1 chain): HTRIdb; PMID 20610535
- COL19A1: HTRIdb; PMID 20610535
- COL1A2: HTRIdb; PMID 20610535
- COL21A1: HTRIdb; PMID 20610535
- COL22A1: HTRIdb; PMID 20610535
- COL23A1: HTRIdb; PMID 20610535
- COL24A1: HTRIdb; PMID 20610535
- COL25A1: HTRIdb; PMID 20610535
- COL27A1: HTRIdb; PMID 20610535
- COL28A1: HTRIdb; PMID 20610535
- COL3A1: HTRIdb; PMID 20610535
- COL4A1: HTRIdb; PMID 20610535
- COL4A2: HTRIdb; PMID 20610535
- COL4A3: HTRIdb; PMID 20610535
- COL4A4: HTRIdb; PMID 20610535
- COL4A6: HTRIdb; PMID 20610535
- COL5A1: HTRIdb; PMID 20610535
- COL5A2: HTRIdb; PMID 20610535
- COL5A3: HTRIdb; PMID 20610535
- COL6A3: HTRIdb; PMID 20610535
- COL6A6: HTRIdb; PMID 20610535
- COL8A1: HTRIdb; PMID 20610535
- COL8A2: HTRIdb; PMID 20610535
- COL9A1: HTRIdb; PMID 20610535
- COLEC12 (collectin subfamily member 12): HTRIdb; PMID 20610535
- COLGALT1: HTRIdb; PMID 20610535
- COLGALT2: HTRIdb; PMID 20610535
- COMMD1: HTRIdb; PMID 20610535
- COMMD2: HTRIdb; PMID 20610535
- COMMD8: HTRIdb; PMID 20610535
- COMTD1: HTRIdb; PMID 20610535
- COPA (coat protein complex I subunit alpha): HTRIdb; PMID 20610535
- COPB2: HTRIdb; PMID 20610535
- COPS2: HTRIdb; PMID 20610535
- COPS8: HTRIdb; PMID 20610535
- COPZ1: HTRIdb; PMID 20610535
- COQ2: HTRIdb; PMID 20610535
- COQ4: HTRIdb; PMID 20610535
- COQ8B: HTRIdb; PMID 20610535
- CORIN: HTRIdb; PMID 20610535
- CORO1C: HTRIdb; PMID 20610535
- CORO2B: HTRIdb; PMID 20610535
- COTL1: HTRIdb; PMID 20610535
- COX10: HTRIdb; PMID 20610535
- COX11: HTRIdb; PMID 20610535
- COX16: HTRIdb; PMID 20610535
- COX17: HTRIdb; PMID 20610535
- COX18: HTRIdb; PMID 20610535
- COX20: HTRIdb; PMID 20610535
- COX5B: HTRIdb; PMID 20610535
- CP (ceruloplasmin): HTRIdb; PMID 20610535
- CPA1: HTRIdb; PMID 20610535
- CPA2: HTRIdb; PMID 20610535
- CPA3: HTRIdb; PMID 20610535
- CPA4: HTRIdb; PMID 20610535
- CPA5: HTRIdb; PMID 20610535
- CPA6: HTRIdb; PMID 20610535
- CPEB3: HTRIdb; PMID 20610535
- CPEB4: HTRIdb; PMID 20610535
- CPED1: HTRIdb; PMID 20610535
- CPM: HTRIdb; PMID 20610535
- CPNE7: HTRIdb; PMID 20610535
- CPPED1: HTRIdb; PMID 20610535
- CPQ (carboxypeptidase Q): DoRothEA, HTRIdb, ReMap; PMID 20610535
- CPS1 (carbamoyl-phosphate synthase 1): HTRIdb; PMID 20610535
- CPVL: HTRIdb; PMID 20610535
- CRACD: HTRIdb; PMID 20610535
- CRACDL: HTRIdb; PMID 20610535
- CRACR2A: HTRIdb; PMID 20610535
- CRADD: DoRothEA, HTRIdb, ReMap; PMID 20610535
- CRCP: HTRIdb; PMID 20610535
- CREB1: HTRIdb; PMID 20610535
- CREB3: HTRIdb; PMID 20610535
- CREB3L1: HTRIdb; PMID 20610535
- CREB3L2: HTRIdb; PMID 20610535
- CREB5: DoRothEA, HTRIdb, ReMap; PMID 20610535
- CREBBP: CollecTRI, ExTRI, HTRIdb; PMID 11161315, 15350180, 16344550, 16492776, 18031230, 18819102, 9822653, 20610535
- CREG2: HTRIdb; PMID 20610535
- CRH: CollecTRI, DoRothEA, ExTRI, GEREDB, SIGNOR, TRRUST; PMID 16446741
- CRIM1: DoRothEA, HTRIdb, ReMap; PMID 20610535
- CRISP1: CollecTRI, DoRothEA, DoRothEA-A, HTRI, HTRIdb, TRRUST; PMID 11223178
- CRISP3: CollecTRI, DoRothEA, TRRUST; PMID 11223178
- CRISPLD2: HTRIdb; PMID 20610535
- CRK: HTRIdb; PMID 20610535
- CRLS1: HTRIdb; PMID 20610535
- CRNKL1: HTRIdb; PMID 20610535
- CRPPA: HTRIdb; PMID 20610535
- CRTAP: HTRIdb; PMID 20610535
- CRTC1: HTRIdb; PMID 20610535
- CRTC3 (CREB regulated transcription coactivator 3): HTRIdb; PMID 20610535
- CRYBA1: HTRIdb; PMID 20610535
- CRYBB1: HTRIdb; PMID 20610535
- CRYBG1: DoRothEA, HTRIdb, PAZAR; PMID 20610535
- CRYBG3: HTRIdb; PMID 20610535
- CRYGN: HTRIdb; PMID 20610535
- CRYL1: HTRIdb; PMID 20610535
- CRYZ: HTRIdb; PMID 20610535
- CRYZL1: HTRIdb; PMID 20610535
- CS: HTRIdb; PMID 20610535
- CSF1: HTRIdb; PMID 20610535
- CSF3: HTRIdb; PMID 20610535
- CSGALNACT1: DoRothEA, HTRIdb, ReMap; PMID 20610535
- CSGALNACT2 (chondroitin sulfate N-acetylgalactosaminyltransferase 2): HTRIdb; PMID 20610535
- CSK: HTRIdb; PMID 20610535
- CSNK1D: HTRIdb; PMID 20610535
- CSNK1G1: HTRIdb; PMID 20610535
- CSNK2B: HTRIdb; PMID 20610535
- CSRNP1: HTRIdb; PMID 20610535
- CSRNP2: HTRIdb; PMID 20610535
- CSRNP3: HTRIdb; PMID 20610535
- CSRP1: HTRIdb; PMID 20610535
- CSRP2 (cysteine and glycine rich protein 2): HTRIdb; PMID 20610535
- CSRP3: HTRIdb; PMID 20610535
- CST3: HTRIdb; PMID 20610535
- CSTPP1 (centriolar satellite-associated tubulin polyglutamylase complex regulator 1): HTRIdb; PMID 20610535
- CTBP1: HTRIdb; PMID 20610535
- CTBP2: HTRIdb; PMID 20610535
- CTCF (CCCTC-binding factor): HTRIdb; PMID 20610535
- CTDSP1: HTRIdb; PMID 20610535
- CTDSP2: HTRIdb; PMID 20610535
- CTDSPL: HTRIdb; PMID 20610535
- CTDSPL2 (CTD small phosphatase like 2): HTRIdb; PMID 20610535
- CTHRC1: HTRIdb; PMID 20610535
- CTIF (cap binding complex dependent translation initiation factor): HTRIdb; PMID 20610535
- CTNNA1: DoRothEA, HTRIdb, ReMap; PMID 20610535
- CTNNA2: HTRIdb; PMID 20610535
- CTNNA3: HTRIdb; PMID 20610535
- CTNNAL1: HTRIdb; PMID 20610535
- CTNNB1: CollecTRI, DoRothEA, GEREDB, HTRIdb, SIGNOR, TRRUST; PMID 11916967, 18535113, 18673534, 20610535
- CTNNBIP1: HTRIdb; PMID 20610535
- CTNNBL1: DoRothEA, HTRIdb, ReMap; PMID 20610535
- CTNND1: HTRIdb; PMID 20610535
- CTPS2: HTRIdb; PMID 20610535
- CTRC: HTRIdb; PMID 20610535
- CTSB: HTRIdb; PMID 20610535
- CTSC: HTRIdb; PMID 20610535
- CTSK: HTRIdb; PMID 20610535
- CTSO: HTRIdb; PMID 20610535
- CTSS: HTRIdb; PMID 20610535
- CTSW: HTRIdb; PMID 20610535
- CTTNBP2NL: HTRIdb; PMID 20610535
- CTXN3: HTRIdb; PMID 20610535
- CUBN: HTRIdb; PMID 20610535
- CUEDC1: HTRIdb; PMID 20610535
- CUL3: HTRIdb; PMID 20610535
- CUL4B: HTRIdb; PMID 20610535
- CUTC: HTRIdb; PMID 20610535
- CUX1: DoRothEA, HTRIdb, ReMap; PMID 20610535
- CUZD1: HTRIdb; PMID 20610535
- CWC22: HTRIdb; PMID 20610535
- CX3CR1: HTRIdb; PMID 20610535
- CXCL1: HTRIdb; PMID 20610535
- CXCL13: HTRIdb; PMID 20610535
- CXCL2: HTRIdb; PMID 20610535
- CXCL3: HTRIdb; PMID 20610535
- CXCL5: HTRIdb; PMID 20610535
- CXCL6: HTRIdb; PMID 20610535
- CXCL8: CollecTRI, DoRothEA, ExTRI, HTRIdb, RegNetwork, TRED; PMID 17617741, 22040886, 20610535
- CXCR6: HTRIdb; PMID 20610535
- CXXC5 (CXXC finger protein 5): HTRIdb; PMID 20610535
- CYB5A: HTRIdb; PMID 20610535
- CYB5R1: HTRIdb; PMID 20610535
- CYB5R3: HTRIdb; PMID 20610535
- CYB5R4: HTRIdb; PMID 20610535
- CYBRD1: HTRIdb; PMID 20610535
- CYFIP1: HTRIdb; PMID 20610535
- CYFIP2: HTRIdb; PMID 20610535
- CYP19A1: CollecTRI, DoRothEA, ExTRI, GEREDB, HTRIdb, RegNetwork, TRED; PMID 10940736, 11427738, 12600681, 17520059, 2289019, 20610535
- CYP27A1: DoRothEA, HTRIdb, RegNetwork, TRED; PMID 20610535
- CYP39A1: HTRIdb; PMID 20610535
- CYP3A5: CollecTRI, DoRothEA, HTRI, HTRIdb; PMID 17116727
- CYP7B1: CollecTRI, DoRothEA, ExTRI, HTRIdb, SIGNOR, TRRUST; PMID 16630558, 20610535
- CYRIA: HTRIdb; PMID 20610535
- CYRIB: HTRIdb; PMID 20610535
- CYSTM1: HTRIdb; PMID 20610535
- CYTH1 (cytohesin 1): HTRIdb; PMID 20610535
- CYTH3: HTRIdb; PMID 20610535
- CYTH4: HTRIdb; PMID 20610535
- CYYR1: HTRIdb; PMID 20610535
- DAAM1: DoRothEA, HTRIdb, ReMap; PMID 20610535
- DAAM2: HTRIdb; PMID 20610535
- DAB1: DoRothEA, HTRIdb, ReMap; PMID 20610535
- DAB2: HTRIdb; PMID 20610535
- DAB2IP: HTRIdb; PMID 20610535
- DAG1: HTRIdb; PMID 20610535
- DAGLA: HTRIdb; PMID 20610535
- DAP: HTRIdb; PMID 20610535
- DAP3: HTRIdb; PMID 20610535
- DAPK1: HTRIdb; PMID 20610535
- DAPK2: HTRIdb; PMID 20610535
- DARS1 (aspartyl-tRNA synthetase 1): HTRIdb; PMID 20610535
- DARS2: HTRIdb; PMID 20610535
- DAW1: HTRIdb; PMID 20610535
- DAZL: HTRIdb; PMID 20610535
- DBI: CollecTRI, DoRothEA, DoRothEA-A, DoRothEA-reviews, HTRIdb, IntAct, RegNetwork, TFactS, TRED; PMID 20610535, 8634149
- DBNDD1: HTRIdb; PMID 20610535
- DBNDD2: HTRIdb; PMID 20610535
- DBT: HTRIdb; PMID 20610535
- DCAF11: HTRIdb; PMID 20610535
- DCAF12: HTRIdb; PMID 20610535
- DCAF5: HTRIdb; PMID 20610535
- DCAF8: HTRIdb; PMID 20610535
- DCBLD1: HTRIdb; PMID 20610535
- DCBLD2 (discoidin, CUB and LCCL domain containing 2): HTRIdb; PMID 20610535
